A representative example of a plant pathway in MetaCyc
MetaCyc: a multiorganism database of metabolic pathways and enzymes. Cynthia J. Krieger, et al. Nucleic Acids Res. 2004 Jan 1;32(Database issue):D438-D442. PMC308834, F1

A representative example of a plant pathway in MetaCyc. Pathways can be displayed at various levels of detail. This pathway display depicts the greatest level of detail including enzymes, EC numbers, genes and chemical structures.

Automatic matches of the figure's words to Homo sapiens gene names (unchecked): GIP, AN, MAL
